# araC

Organism: Escherichia coli K-12 MG1655
Source: RegulonDB 14.5
Location: 70387-71265, forward strand
Promoter sequences: the transcription start is the capital letter

Genes in order:
1. araC (b0064): DNA-binding transcriptional dual regulator AraC

Transcription units:
- araC, from promoter araCp (sigma70), start -164 from araC, sequence tgacgccgtgcaaataatcaatgtggacttttctgccgtgattatagacacttttgttacGcgtttttgtcatggctttgg; activated by AraC-α-L-arabinopyranose, CRP-cyclic-AMP; repressed by XylR-α-D-xylopyranose, AraC, AraC-α-L-arabinopyranose. Unrated evidence, PMID 6262769, 6377308.
